Ortholog: agouti related protein
KEGG ortholog K05231
Symbol: AGRP

Pathways:
  Neuroactive ligand signaling (map04082)
  map04900 (map04900)
  Adipocytokine signaling pathway (map04920)

Diseases:
  Genetic obesity (H02106)

Functional classification:
  KEGG Orthology (KO) > Brite Hierarchies > Protein families: signaling and cellular processes > Cytokines and neuropeptides
  Cytokines and neuropeptides > Neuropeptides > Unclassified

Genes in model organisms:
  Homo sapiens (human): AGRP
  Mus musculus (house mouse): Agrp
  Rattus norvegicus (rat): Agrp
  Danio rerio (zebrafish): agrp

References:
  Shutter JR et al. Hypothalamic expression of ART, a novel gene related to agouti, is up-regulated in obese and diabetic mutant mice. Genes Dev 11:593-602 (1997) PMID:9119224
  Nijenhuis WA et al. AgRP(83-132) acts as an inverse agonist on the human-melanocortin-4 receptor. Mol Endocrinol 15:164-71 (2001) doi:10.1210/mend.15.1.0578
